MNXR106739: L-cysteine hydrogen-sulfide-lyase (adding sulfite; L-cysteate-forming)

Reaction: hydrogen sulfide + L-cysteate = sulfite + L-cysteine
Mass and charge balanced.
EC numbers: 4.4.1.10 (cysteine lyase)

The same reaction in each source database:
- KEGG R00901 (L-cysteine hydrogen-sulfide-lyase (adding sulfite; L-cysteate-forming)): L-Cysteine + Sulfite <=> Hydrogen sulfide + L-Cysteate
- MetaCyc CYSTEINE-LYASE-RXN: H+ + sulfite + L-cysteine => hydrogen sulfide + L-cysteate
- Rhea 20916: sulfite + L-cysteine = L-cysteate + hydrogen sulfide
- ModelSEED rxn00651 (L-cysteine hydrogen-sulfide-lyase (adding sulfite; L-cysteate-forming); L-Cysteine hydrogen-sulfide-lyase (adding sulfite); L-cysteate-forming); L-cysteine hydrogen-sulfide-lyase (adding sulfite; L-cysteine hydrogen-sulfide-lyase (adding sulfite); L-cysteine hydrogen-sulfide-lyase (adding sulfite, L-cysteate-forming); R00901; cysteine (sulfite) lyase; cysteine lyase): Sulfite + L-Cysteine = H+ + H2S + L-Cysteate
